SPIKE map: Hearing related SIX1 Interaction (part 2 of 2)

Organism: Homo sapiens

Genes belonging to the Pax-Six-Eya-Dach regulatory network have been implicated in the development of the inner ear and its ganglion. Sixl is required for mouse auditory system development. During inner ear development, Sixl expression is first detected in the ventral region of the otic pit and later is restricted to the middle and ventral otic vesicle within which, respectively, the vestibular and auditory epithelia form. Sixl is also expressed in the vestibuloacoustic ganglion. At E15.5, Six1 is expressed in all sensory epithelia of the inner ear. Six1, as a key regulator of otic vesicle patterning at early embryogenesis, controls the expression domains of downstream otic genes responsible for respective inner ear structures. In addition, the Pax-Six-Eya-Dach pathway is involved in cell proliferation and survival.

120. Regulation_of_FGF4_on_FGFR1_using_Physical Interaction (conformational transition): NonActive_FGFR1 => Active_FGFR1
   catalyst: Active_FGF4
121. Regulation_of_FGF4_on_FGFR4_using_Physical Interaction (conformational transition): NonActive_FGFR4 => Active_FGFR4
   catalyst: Active_FGF4
122. Regulation_of_FGF4_on_FGFR2_using_Physical Interaction (conformational transition): NonActive_FGFR2 => Active_FGFR2
   catalyst: Active_FGF4
123. Regulation_of_FGF4_on_FGFR3_using_Physical Interaction (conformational transition): NonActive_FGFR3 => Active_FGFR3
   catalyst: Active_FGF4
124. Regulation_of_FGF20_on_FGFR1_using_Physical Interaction (conformational transition): NonActive_FGFR1 => Active_FGFR1
   catalyst: Active_FGF20
125. Regulation_of_FGF20_on_FGFR4_using_Physical Interaction (conformational transition): NonActive_FGFR4 => Active_FGFR4
   catalyst: Active_FGF20
126. Regulation_of_FGF20_on_FGFR2_using_Physical Interaction (conformational transition): NonActive_FGFR2 => Active_FGFR2
   catalyst: Active_FGF20
127. Regulation_of_FGF20_on_FGFR3_using_Physical Interaction (conformational transition): NonActive_FGFR3 => Active_FGFR3
   catalyst: Active_FGF20
128. Regulation_of_FGF10_on_FGFR1_using_Physical Interaction (conformational transition): NonActive_FGFR1 => Active_FGFR1
   catalyst: Active_FGF10
129. Regulation_of_FGF10_on_FGFR4_using_Physical Interaction (conformational transition): NonActive_FGFR4 => Active_FGFR4
   catalyst: Active_FGF10
130. Regulation_of_FGF10_on_FGFR2_using_Physical Interaction (conformational transition): NonActive_FGFR2 => Active_FGFR2
   catalyst: Active_FGF10
131. Regulation_of_FGF10_on_FGFR3_using_Physical Interaction (conformational transition): NonActive_FGFR3 => Active_FGFR3
   catalyst: Active_FGF10
132. Regulation_of_RHOA_on_PAK7_using_Physical Interaction (conformational transition): NonActive_PAK7 => Active_PAK7
   catalyst: Active_RHOA
133. Regulation_of_RHOA_on_PAK4_using_Physical Interaction (conformational transition): NonActive_PAK4 => Active_PAK4
   catalyst: Active_RHOA
134. Regulation_of_RHOA_on_PAK1_using_Physical Interaction (conformational transition): NonActive_PAK1 => Active_PAK1
   catalyst: Active_RHOA
135. Regulation_of_RHOA_on_PAK2_using_Physical Interaction (conformational transition): NonActive_PAK2 => Active_PAK2
   catalyst: Active_RHOA
136. Regulation_of_RHOA_on_PAK6_using_Physical Interaction (conformational transition): NonActive_PAK6 => Active_PAK6
   catalyst: Active_RHOA
137. Regulation_of_RHOA_on_PAK3_using_Physical Interaction (conformational transition): NonActive_PAK3 => Active_PAK3
   catalyst: Active_RHOA
138. Regulation_of_RAC3_on_PAK7_using_Physical Interaction (conformational transition): NonActive_PAK7 => Active_PAK7
   catalyst: Active_RAC3
139. Regulation_of_RAC3_on_PAK4_using_Physical Interaction (conformational transition): NonActive_PAK4 => Active_PAK4
   catalyst: Active_RAC3
140. Regulation_of_RAC3_on_PAK1_using_Physical Interaction (conformational transition): NonActive_PAK1 => Active_PAK1
   catalyst: Active_RAC3
141. Regulation_of_RAC3_on_PAK2_using_Physical Interaction (conformational transition): NonActive_PAK2 => Active_PAK2
   catalyst: Active_RAC3
142. Regulation_of_RAC3_on_PAK6_using_Physical Interaction (conformational transition): NonActive_PAK6 => Active_PAK6
   catalyst: Active_RAC3
143. Regulation_of_RAC3_on_PAK3_using_Physical Interaction (conformational transition): NonActive_PAK3 => Active_PAK3
   catalyst: Active_RAC3
144. Regulation_of_RAC2_on_PAK7_using_Physical Interaction (conformational transition): NonActive_PAK7 => Active_PAK7
   catalyst: Active_RAC2
145. Regulation_of_RAC2_on_PAK4_using_Physical Interaction (conformational transition): NonActive_PAK4 => Active_PAK4
   catalyst: Active_RAC2
146. Regulation_of_RAC2_on_PAK1_using_Physical Interaction (conformational transition): NonActive_PAK1 => Active_PAK1
   catalyst: Active_RAC2
147. Regulation_of_RAC2_on_PAK2_using_Physical Interaction (conformational transition): NonActive_PAK2 => Active_PAK2
   catalyst: Active_RAC2
148. Regulation_of_RAC2_on_PAK6_using_Physical Interaction (conformational transition): NonActive_PAK6 => Active_PAK6
   catalyst: Active_RAC2
149. Regulation_of_RAC2_on_PAK3_using_Physical Interaction (conformational transition): NonActive_PAK3 => Active_PAK3
   catalyst: Active_RAC2
150. Regulation_of_CDC42_on_PAK7_using_Physical Interaction (conformational transition): NonActive_PAK7 => Active_PAK7
   catalyst: Active_CDC42
151. Regulation_of_CDC42_on_PAK4_using_Physical Interaction (conformational transition): NonActive_PAK4 => Active_PAK4
   catalyst: Active_CDC42
152. Regulation_of_CDC42_on_PAK1_using_Physical Interaction (conformational transition): NonActive_PAK1 => Active_PAK1
   catalyst: Active_CDC42
153. Regulation_of_CDC42_on_PAK2_using_Physical Interaction (conformational transition): NonActive_PAK2 => Active_PAK2
   catalyst: Active_CDC42
154. Regulation_of_CDC42_on_PAK6_using_Physical Interaction (conformational transition): NonActive_PAK6 => Active_PAK6
   catalyst: Active_CDC42
155. Regulation_of_CDC42_on_PAK3_using_Physical Interaction (conformational transition): NonActive_PAK3 => Active_PAK3
   catalyst: Active_CDC42
156. Regulation_of_RAC1_on_PAK7_using_Physical Interaction (conformational transition): NonActive_PAK7 => Active_PAK7
   catalyst: Active_RAC1
157. Regulation_of_RAC1_on_PAK4_using_Physical Interaction (conformational transition): NonActive_PAK4 => Active_PAK4
   catalyst: Active_RAC1
158. Regulation_of_RAC1_on_PAK1_using_Physical Interaction (conformational transition): NonActive_PAK1 => Active_PAK1
   catalyst: Active_RAC1
159. Regulation_of_RAC1_on_PAK2_using_Physical Interaction (conformational transition): NonActive_PAK2 => Active_PAK2
   catalyst: Active_RAC1
160. Regulation_of_RAC1_on_PAK6_using_Physical Interaction (conformational transition): NonActive_PAK6 => Active_PAK6
   catalyst: Active_RAC1
161. Regulation_of_RAC1_on_PAK3_using_Physical Interaction (conformational transition): NonActive_PAK3 => Active_PAK3
   catalyst: Active_RAC1
162. Regulation_of_RHOD_on_PAK7_using_Physical Interaction (conformational transition): NonActive_PAK7 => Active_PAK7
   catalyst: Active_RHOD
163. Regulation_of_RHOD_on_PAK4_using_Physical Interaction (conformational transition): NonActive_PAK4 => Active_PAK4
   catalyst: Active_RHOD
164. Regulation_of_RHOD_on_PAK1_using_Physical Interaction (conformational transition): NonActive_PAK1 => Active_PAK1
   catalyst: Active_RHOD
165. Regulation_of_RHOD_on_PAK2_using_Physical Interaction (conformational transition): NonActive_PAK2 => Active_PAK2
   catalyst: Active_RHOD
166. Regulation_of_RHOD_on_PAK6_using_Physical Interaction (conformational transition): NonActive_PAK6 => Active_PAK6
   catalyst: Active_RHOD
167. Regulation_of_RHOD_on_PAK3_using_Physical Interaction (conformational transition): NonActive_PAK3 => Active_PAK3
   catalyst: Active_RHOD
168. Regulation_of_RHOU_on_PAK7_using_Physical Interaction (conformational transition): NonActive_PAK7 => Active_PAK7
   catalyst: Active_RHOU
169. Regulation_of_RHOU_on_PAK4_using_Physical Interaction (conformational transition): NonActive_PAK4 => Active_PAK4
   catalyst: Active_RHOU
170. Regulation_of_RHOU_on_PAK1_using_Physical Interaction (conformational transition): NonActive_PAK1 => Active_PAK1
   catalyst: Active_RHOU
171. Regulation_of_RHOU_on_PAK2_using_Physical Interaction (conformational transition): NonActive_PAK2 => Active_PAK2
   catalyst: Active_RHOU
172. Regulation_of_RHOU_on_PAK6_using_Physical Interaction (conformational transition): NonActive_PAK6 => Active_PAK6
   catalyst: Active_RHOU
173. Regulation_of_RHOU_on_PAK3_using_Physical Interaction (conformational transition): NonActive_PAK3 => Active_PAK3
   catalyst: Active_RHOU
174. Regulation_of_RHOV_on_PAK7_using_Physical Interaction (conformational transition): NonActive_PAK7 => Active_PAK7
   catalyst: Active_RHOV
175. Regulation_of_RHOV_on_PAK4_using_Physical Interaction (conformational transition): NonActive_PAK4 => Active_PAK4
   catalyst: Active_RHOV
176. Regulation_of_RHOV_on_PAK1_using_Physical Interaction (conformational transition): NonActive_PAK1 => Active_PAK1
   catalyst: Active_RHOV
177. Regulation_of_RHOV_on_PAK2_using_Physical Interaction (conformational transition): NonActive_PAK2 => Active_PAK2
   catalyst: Active_RHOV
178. Regulation_of_RHOV_on_PAK6_using_Physical Interaction (conformational transition): NonActive_PAK6 => Active_PAK6
   catalyst: Active_RHOV
179. Regulation_of_RHOV_on_PAK3_using_Physical Interaction (conformational transition): NonActive_PAK3 => Active_PAK3
   catalyst: Active_RHOV
180. Regulation_of_RHOC_on_PAK7_using_Physical Interaction (conformational transition): NonActive_PAK7 => Active_PAK7
   catalyst: Active_RHOC
181. Regulation_of_RHOC_on_PAK4_using_Physical Interaction (conformational transition): NonActive_PAK4 => Active_PAK4
   catalyst: Active_RHOC
182. Regulation_of_RHOC_on_PAK1_using_Physical Interaction (conformational transition): NonActive_PAK1 => Active_PAK1
   catalyst: Active_RHOC
183. Regulation_of_RHOC_on_PAK2_using_Physical Interaction (conformational transition): NonActive_PAK2 => Active_PAK2
   catalyst: Active_RHOC
184. Regulation_of_RHOC_on_PAK6_using_Physical Interaction (conformational transition): NonActive_PAK6 => Active_PAK6
   catalyst: Active_RHOC
185. Regulation_of_RHOC_on_PAK3_using_Physical Interaction (conformational transition): NonActive_PAK3 => Active_PAK3
   catalyst: Active_RHOC
186. Regulation_of_RHOJ_on_PAK7_using_Physical Interaction (conformational transition): NonActive_PAK7 => Active_PAK7
   catalyst: Active_RHOJ
187. Regulation_of_RHOJ_on_PAK4_using_Physical Interaction (conformational transition): NonActive_PAK4 => Active_PAK4
   catalyst: Active_RHOJ
188. Regulation_of_RHOJ_on_PAK1_using_Physical Interaction (conformational transition): NonActive_PAK1 => Active_PAK1
   catalyst: Active_RHOJ
189. Regulation_of_RHOJ_on_PAK2_using_Physical Interaction (conformational transition): NonActive_PAK2 => Active_PAK2
   catalyst: Active_RHOJ
190. Regulation_of_RHOJ_on_PAK6_using_Physical Interaction (conformational transition): NonActive_PAK6 => Active_PAK6
   catalyst: Active_RHOJ
191. Regulation_of_RHOJ_on_PAK3_using_Physical Interaction (conformational transition): NonActive_PAK3 => Active_PAK3
   catalyst: Active_RHOJ
192. Regulation_of_RHOT2_on_PAK7_using_Physical Interaction (conformational transition): NonActive_PAK7 => Active_PAK7
   catalyst: Active_RHOT2
193. Regulation_of_RHOT2_on_PAK4_using_Physical Interaction (conformational transition): NonActive_PAK4 => Active_PAK4
   catalyst: Active_RHOT2
194. Regulation_of_RHOT2_on_PAK1_using_Physical Interaction (conformational transition): NonActive_PAK1 => Active_PAK1
   catalyst: Active_RHOT2
195. Regulation_of_RHOT2_on_PAK2_using_Physical Interaction (conformational transition): NonActive_PAK2 => Active_PAK2
   catalyst: Active_RHOT2
196. Regulation_of_RHOT2_on_PAK6_using_Physical Interaction (conformational transition): NonActive_PAK6 => Active_PAK6
   catalyst: Active_RHOT2
197. Regulation_of_RHOT2_on_PAK3_using_Physical Interaction (conformational transition): NonActive_PAK3 => Active_PAK3
   catalyst: Active_RHOT2
198. Regulation_of_RHOB_on_PAK7_using_Physical Interaction (conformational transition): NonActive_PAK7 => Active_PAK7
   catalyst: Active_RHOB
199. Regulation_of_RHOB_on_PAK4_using_Physical Interaction (conformational transition): NonActive_PAK4 => Active_PAK4
   catalyst: Active_RHOB
200. Regulation_of_RHOB_on_PAK1_using_Physical Interaction (conformational transition): NonActive_PAK1 => Active_PAK1
   catalyst: Active_RHOB
201. Regulation_of_RHOB_on_PAK2_using_Physical Interaction (conformational transition): NonActive_PAK2 => Active_PAK2
   catalyst: Active_RHOB
202. Regulation_of_RHOB_on_PAK6_using_Physical Interaction (conformational transition): NonActive_PAK6 => Active_PAK6
   catalyst: Active_RHOB
203. Regulation_of_RHOB_on_PAK3_using_Physical Interaction (conformational transition): NonActive_PAK3 => Active_PAK3
   catalyst: Active_RHOB
204. Regulation_of_RND2_on_PAK7_using_Physical Interaction (conformational transition): NonActive_PAK7 => Active_PAK7
   catalyst: Active_RND2
205. Regulation_of_RND2_on_PAK4_using_Physical Interaction (conformational transition): NonActive_PAK4 => Active_PAK4
   catalyst: Active_RND2
206. Regulation_of_RND2_on_PAK1_using_Physical Interaction (conformational transition): NonActive_PAK1 => Active_PAK1
   catalyst: Active_RND2
207. Regulation_of_RND2_on_PAK2_using_Physical Interaction (conformational transition): NonActive_PAK2 => Active_PAK2
   catalyst: Active_RND2
208. Regulation_of_RND2_on_PAK6_using_Physical Interaction (conformational transition): NonActive_PAK6 => Active_PAK6
   catalyst: Active_RND2
209. Regulation_of_RND2_on_PAK3_using_Physical Interaction (conformational transition): NonActive_PAK3 => Active_PAK3
   catalyst: Active_RND2
210. Regulation_of_RHOG_on_PAK7_using_Physical Interaction (conformational transition): NonActive_PAK7 => Active_PAK7
   catalyst: Active_RHOG
211. Regulation_of_RHOG_on_PAK4_using_Physical Interaction (conformational transition): NonActive_PAK4 => Active_PAK4
   catalyst: Active_RHOG
212. Regulation_of_RHOG_on_PAK1_using_Physical Interaction (conformational transition): NonActive_PAK1 => Active_PAK1
   catalyst: Active_RHOG
213. Regulation_of_RHOG_on_PAK2_using_Physical Interaction (conformational transition): NonActive_PAK2 => Active_PAK2
   catalyst: Active_RHOG
214. Regulation_of_RHOG_on_PAK6_using_Physical Interaction (conformational transition): NonActive_PAK6 => Active_PAK6
   catalyst: Active_RHOG
215. Regulation_of_RHOG_on_PAK3_using_Physical Interaction (conformational transition): NonActive_PAK3 => Active_PAK3
   catalyst: Active_RHOG
216. Regulation_of_RND1_on_PAK7_using_Physical Interaction (conformational transition): NonActive_PAK7 => Active_PAK7
   catalyst: Active_RND1
217. Regulation_of_RND1_on_PAK4_using_Physical Interaction (conformational transition): NonActive_PAK4 => Active_PAK4
   catalyst: Active_RND1
218. Regulation_of_RND1_on_PAK1_using_Physical Interaction (conformational transition): NonActive_PAK1 => Active_PAK1
   catalyst: Active_RND1
219. Regulation_of_RND1_on_PAK2_using_Physical Interaction (conformational transition): NonActive_PAK2 => Active_PAK2
   catalyst: Active_RND1
220. Regulation_of_RND1_on_PAK6_using_Physical Interaction (conformational transition): NonActive_PAK6 => Active_PAK6
   catalyst: Active_RND1
221. Regulation_of_RND1_on_PAK3_using_Physical Interaction (conformational transition): NonActive_PAK3 => Active_PAK3
   catalyst: Active_RND1
222. Regulation_of_RND3_on_PAK7_using_Physical Interaction (conformational transition): NonActive_PAK7 => Active_PAK7
   catalyst: Active_RND3
223. Regulation_of_RND3_on_PAK4_using_Physical Interaction (conformational transition): NonActive_PAK4 => Active_PAK4
   catalyst: Active_RND3
224. Regulation_of_RND3_on_PAK1_using_Physical Interaction (conformational transition): NonActive_PAK1 => Active_PAK1
   catalyst: Active_RND3
225. Regulation_of_RND3_on_PAK2_using_Physical Interaction (conformational transition): NonActive_PAK2 => Active_PAK2
   catalyst: Active_RND3
226. Regulation_of_RND3_on_PAK6_using_Physical Interaction (conformational transition): NonActive_PAK6 => Active_PAK6
   catalyst: Active_RND3
227. Regulation_of_RND3_on_PAK3_using_Physical Interaction (conformational transition): NonActive_PAK3 => Active_PAK3
   catalyst: Active_RND3
228. Regulation_of_RHOQ_on_PAK7_using_Physical Interaction (conformational transition): NonActive_PAK7 => Active_PAK7
   catalyst: Active_RHOQ
229. Regulation_of_RHOQ_on_PAK4_using_Physical Interaction (conformational transition): NonActive_PAK4 => Active_PAK4
   catalyst: Active_RHOQ
230. Regulation_of_RHOQ_on_PAK1_using_Physical Interaction (conformational transition): NonActive_PAK1 => Active_PAK1
   catalyst: Active_RHOQ
231. Regulation_of_RHOQ_on_PAK2_using_Physical Interaction (conformational transition): NonActive_PAK2 => Active_PAK2
   catalyst: Active_RHOQ
232. Regulation_of_RHOQ_on_PAK6_using_Physical Interaction (conformational transition): NonActive_PAK6 => Active_PAK6
   catalyst: Active_RHOQ
233. Regulation_of_RHOQ_on_PAK3_using_Physical Interaction (conformational transition): NonActive_PAK3 => Active_PAK3
   catalyst: Active_RHOQ
234. Regulation_of_RHOF_on_PAK7_using_Physical Interaction (conformational transition): NonActive_PAK7 => Active_PAK7
   catalyst: Active_RHOF
235. Regulation_of_RHOF_on_PAK4_using_Physical Interaction (conformational transition): NonActive_PAK4 => Active_PAK4
   catalyst: Active_RHOF
236. Regulation_of_RHOF_on_PAK1_using_Physical Interaction (conformational transition): NonActive_PAK1 => Active_PAK1
   catalyst: Active_RHOF
237. Regulation_of_RHOF_on_PAK2_using_Physical Interaction (conformational transition): NonActive_PAK2 => Active_PAK2
   catalyst: Active_RHOF
238. Regulation_of_RHOF_on_PAK6_using_Physical Interaction (conformational transition): NonActive_PAK6 => Active_PAK6
   catalyst: Active_RHOF
239. Regulation_of_RHOF_on_PAK3_using_Physical Interaction (conformational transition): NonActive_PAK3 => Active_PAK3
   catalyst: Active_RHOF
240. Regulation_of_MPG_on_ESR1_using_Transcription Regulation (transcription): mRNA_ESR1 => NonActive_ESR1
   inhibitor: Active_MPG
241. Regulation_of_STAT6_on_ARG1_using_Translational Regulation (translation): mRNA_ARG1 => Active_ARG1
   catalyst: Active_STAT6
242. Regulation_of_TP53_on_APC_using_Transcription Regulation (transcription): mRNA_APC => NonActive_APC
   inhibitor: Active_TP53
243. Regulation_of_SIX1_on_PAX2_using_Transcription Regulation (transcription): mRNA_PAX2 => NonActive_PAX2
   catalyst: Active_SIX1
244. Regulation_of_SIX1_on_EYA1_using_Transcription Regulation (transcription): mRNA_EYA1 => Active_EYA1
   inhibitor: Active_SIX1
245. Regulation_of_SIX1_on_DACH1_using_Transcription Regulation (transcription): mRNA_DACH1 => Active_DACH1
   catalyst: Active_SIX1
246. Regulation_of_FOXI1_on_SIX1_using_Transcription Regulation (transcription): mRNA_SIX1 => NonActive_SIX1
   catalyst: Active_FOXI1
247. Regulation_of_STAT6_on_GATA3_using_Translational Regulation (translation): mRNA_GATA3 => NonActive_GATA3
   catalyst: Active_STAT6
248. Regulation_of_STAT3_on_EGR1_using_Transcription Regulation (transcription): mRNA_EGR1 => NonActive_EGR1
   catalyst: Active_STAT3
249. Regulation_of_MAPK8_on_BCL2L1_using_mRNA stability (translation): mRNA_BCL2L1 => Active_BCL2L1
   inhibitor: Active_MAPK8
250. Regulation_of_EGR1_on_TGFB1_using_Transcription Regulation (transcription): mRNA_TGFB1 => Active_TGFB1
   catalyst: Active_EGR1
251. Regulation_of_NEUROD1_on_CDKN1A_using_Transcription Regulation (transcription): mRNA_CDKN1A => NonActive_CDKN1A
   catalyst: Active_NEUROD1
252. Regulation_of_EGR1_on_PDGFA_using_Transcription Regulation (transcription): mRNA_PDGFA => Active_PDGFA
   catalyst: Active_EGR1
253. Regulation_of_NEUROD1_on_NTRK2_using_Transcription Regulation (transcription): mRNA_NTRK2 => Active_NTRK2
   catalyst: Active_NEUROD1
254. Regulation_of_EGR1_on_IGF2_using_Transcription Regulation (transcription): mRNA_IGF2 => Active_IGF2
   catalyst: Active_EGR1
255. Regulation_of_NOTCH1_on_BMP4_using_Transcription Regulation (transcription): mRNA_BMP4 => NonActive_BMP4
   catalyst: Active_NOTCH1
256. Regulation_of_STAT1_on_CDKN1B_using_Transcription Regulation (transcription): mRNA_CDKN1B => NonActive_CDKN1B
   catalyst: Active_STAT1
257. Regulation_of_EGR1_on_TP53_using_Transcription Regulation (transcription): mRNA_TP53 => NonActive_TP53
   catalyst: Active_EGR1
258. Regulation_of_NOTCH1_on_JAG1_using_Transcription Regulation (transcription): mRNA_JAG1 => NonActive_JAG1
   catalyst: Active_NOTCH1
259. Regulation_of_JAG1_on_NOTCH1_using_Transcription Regulation (transcription): mRNA_NOTCH1 => NonActive_NOTCH1
   catalyst: Active_JAG1
260. Regulation_of_SIX1_on_LFNG_using_Translational Regulation (translation): mRNA_LFNG => Active_LFNG
   catalyst: Active_SIX1
261. Regulation_of_SIX1_on_OTX2_using_Transcription Regulation (transcription): mRNA_OTX2 => Active_OTX2
   catalyst: Active_SIX1
262. Regulation_of_SIX1_on_HMX3_using_Translational Regulation (translation): mRNA_HMX3 => Active_HMX3
   inhibitor: Active_SIX1
263. Regulation_of_SIX1_on_DLX5_using_Transcription Regulation (transcription): mRNA_DLX5 => NonActive_DLX5
   inhibitor: Active_SIX1
264. Regulation_of_SIX1_on_OTX1_using_Transcription Regulation (transcription): mRNA_OTX1 => Active_OTX1
   catalyst: Active_SIX1
265. Regulation_of_SP1_on_CDKN1A_using_Transcription Regulation (transcription): mRNA_CDKN1A => NonActive_CDKN1A
   catalyst: Active_SP1
266. Regulation_of_EYA1_on_FGF3_using_Transcription Regulation (transcription): mRNA_FGF3 => NonActive_FGF3
   catalyst: Active_EYA1
267. Regulation_of_EGR1_on_CDKN1A_using_Transcription Regulation (transcription): mRNA_CDKN1A => NonActive_CDKN1A
   catalyst: Active_EGR1
268. Regulation_of_SIX1_on_DACH2_using_Transcription Regulation (transcription): mRNA_DACH2 => Active_DACH2
   inhibitor: Active_SIX1
269. Regulation_of_EGR1_on_EGFR_using_Transcription Regulation (transcription): mRNA_EGFR => Active_EGFR
   catalyst: Active_EGR1
270. Regulation_of_STAT1_on_CDKN1A_using_Transcription Regulation (transcription): mRNA_CDKN1A => NonActive_CDKN1A
   catalyst: Active_STAT1
271. Regulation_of_CK2_on_NFE2L2_using_Transcription Regulation (transcription): mRNA_NFE2L2 => NonActive_NFE2L2
   modifier: Active_Caseine Kinase 2
272. Regulation_of_TP53_on_CDKN1A_using_Transcription Regulation (transcription): mRNA_CDKN1A => NonActive_CDKN1A
   catalyst: Active_TP53
273. Regulation_of_STAT3_on_BCL2L1_using_Transcription Regulation (transcription): mRNA_BCL2L1 => Active_BCL2L1
   catalyst: Active_STAT3
274. Regulation_of_STAT3_on_BCL2_using_Transcription Regulation (transcription): mRNA_BCL2 => NonActive_BCL2
   catalyst: Active_STAT3
275. Regulation_of_EGR1_on_ID3_using_Transcription Regulation (transcription): mRNA_ID3 => Active_ID3
   catalyst: Active_EGR1
276. Regulation_of_PAX6_on_MAF_using_Transcription Regulation (transcription): mRNA_MAF => Active_MAF
   catalyst: Active_PAX6
277. Regulation_of_SP1_on_GDF15_using_Transcription Regulation (transcription): mRNA_GDF15 => Active_GDF15
   catalyst: Active_SP1
278. Regulation_of_TCF_on_FOS_using_Transcription Regulation (transcription): mRNA_FOS => Active_FOS
   catalyst: Active_Ternary Complex Factor
279. Regulation_of_TP53_on_GDF15_using_Transcription Regulation (transcription): mRNA_GDF15 => Active_GDF15
   catalyst: Active_TP53
280. Regulation_of_TCF_on_EGR1_using_Transcription Regulation (transcription): mRNA_EGR1 => NonActive_EGR1
   catalyst: Active_Ternary Complex Factor
281. Regulation_of_LYN_on_CTNNB1_using_Transcription Regulation (transcription): mRNA_CTNNB1 => NonActive_CTNNB1
   modifier: Active_LYN
282. Regulation_of_HCK_on_CTNNB1_using_Transcription Regulation (transcription): mRNA_CTNNB1 => NonActive_CTNNB1
   modifier: Active_HCK
283. Regulation_of_BLK_on_CTNNB1_using_Transcription Regulation (transcription): mRNA_CTNNB1 => NonActive_CTNNB1
   modifier: Active_BLK
284. Regulation_of_SRC_on_CTNNB1_using_Transcription Regulation (transcription): mRNA_CTNNB1 => NonActive_CTNNB1
   modifier: Active_SRC
285. Regulation_of_FYN_on_CTNNB1_using_Transcription Regulation (transcription): mRNA_CTNNB1 => NonActive_CTNNB1
   modifier: Active_FYN
286. Regulation_of_YES1_on_CTNNB1_using_Transcription Regulation (transcription): mRNA_CTNNB1 => NonActive_CTNNB1
   modifier: Active_YES1
287. Regulation_of_LCK_on_CTNNB1_using_Transcription Regulation (transcription): mRNA_CTNNB1 => NonActive_CTNNB1
   modifier: Active_LCK
288. Regulation_of_FGR_on_CTNNB1_using_Transcription Regulation (transcription): mRNA_CTNNB1 => NonActive_CTNNB1
   modifier: Active_FGR